Organism: Bacillus cereus (strain AH187)

Sub-pathway: 5-aminolevulinate from L-glutamyl-tRNA(Glu)
Step 1 of 2: Glutamyl-tRNA reductase, gene hemA (BCAH187_A4602), UniProt B7HQM6, EC 1.2.1.70
  (S)-4-amino-5-oxopentanoate + tRNA(Glu) + NADP(+) = L-glutamyl-tRNA(Glu) + NADPH + H(+) [RHEA:12344]
  Function: Catalyzes the NADPH-dependent reduction of glutamyl-tRNA(Glu) to glutamate 1-semialdehyde (GSA).
  Evidence for the pathway: by sequence model
Step 2 of 2: Glutamate-1-semialdehyde 2,1-aminomutase 1, gene hemL1 (BCAH187_A0587), UniProt B7HU66, EC 5.4.3.8
  (S)-4-amino-5-oxopentanoate = 5-aminolevulinate [RHEA:14265]
  Cofactors: pyridoxal 5'-phosphate
  Location: Cytoplasm
  Evidence for the pathway: by sequence model
Step 2 of 2: Glutamate-1-semialdehyde 2,1-aminomutase 2, gene hemL2 (BCAH187_A4597), UniProt B7HQM1, EC 5.4.3.8
  (S)-4-amino-5-oxopentanoate = 5-aminolevulinate [RHEA:14265]
  Cofactors: pyridoxal 5'-phosphate
  Location: Cytoplasm
  Evidence for the pathway: by sequence model

Sub-pathway: coproporphyrinogen-III from 5-aminolevulinate
Step 2 of 4: Porphobilinogen deaminase, gene hemC (BCAH187_A4600), UniProt B7HQM4, EC 2.5.1.61
  4 porphobilinogen + H2O = hydroxymethylbilane + 4 NH4(+) [RHEA:13185]
  Cofactors: dipyrromethane
  Function: Tetrapolymerization of the monopyrrole PBG into the hydroxymethylbilane pre-uroporphyrinogen in several discrete steps.
  Evidence for the pathway: by sequence model
Step 4 of 4: Uroporphyrinogen decarboxylase, gene hemE (BCAH187_A1230), UniProt B7HZJ8, EC 4.1.1.37
  uroporphyrinogen III + 4 H(+) = coproporphyrinogen III + 4 CO2 [RHEA:19865]
  Location: Cytoplasm
  Evidence for the pathway: by sequence model

Pathway: protoporphyrin-IX biosynthesis (porphyrin-containing compound metabolism) in Bacillus cereus (strain AH187).
